Organism: Bacillus subtilis 168
Source: DBTBS 4.1

Genes
Genes Synonyms Direction Genome position Function COG ID
bmrU
+ 2493662..2494555 COG1597IR
bmr bmr1 + 2494656..2495825 COG2814G
bmrR
+ 2495898..2496734 COG4978KT

Operon evidence: Northern blotting (3.8 kb transcript)
Reference: Petersohn A, et al. (1999), Ahmed M, et al. (1994), BSORF
Comments: Readthrough terminator downstream of bmrU leads to a 1.0 kb transcript. The readthrough terminator downstream of bmr leads to a 2.5 kb transcript. Internal promoter in front of bmr.

Promoters

Binding factor Regulation Location Absolute position Binding seq.(cis-element) Experimental evidence
SigB Promoter -40:+4 2493595..2493638 TCTTCGTTTACTGCTTACAGAAAAAGGGGATTATATAACCAGAA Petersohn A, et al. (1999): PE RG
BmrR Positive -37:-7 2494591..2494621 TTGACTCTCCCCTAGGAGGAGGTCTTACAGT Ahmed M, et al. (1994): DB GS FT
Mta Positive -35:-14 2494593..2494614 GACTCTCCCCTAGGAGGAGGTC Baranova NN, et al. (1999): NB FT
SigA Promoter -41:+4 2494587..2494631 TCCGTTGACTCTCCCCTAGGAGGAGGTCTTACAGTATAAGGGATA Baranova NN, et al. (1999): RO

Terminator

Terminator sequence Absolute position Position from stop codon Free energy [kcal/mol] Downstream of
AAAAAGAGCATTTTTTGAAACAAAACTTCAAAAAATGCTCTTTTTGCTTATTTAG
     >>>>>>>>>>>>>>       <<<<<<<<<<<<<<
2496750..2496784
16..50
-19.9
bmrR
AAGAAGCGCATTCTTTGTGTACTGCAAAGAATGCGCTTCTTCTTTATACTG
     >>>>>>>>>>>>>     <<<<<<<<<<<<<
2495832..2495862
7..37
-23.3
bmr

Regulated operon: bmrU-bmr-bmrR
